UDP-N-acetyl-D-galactosamine (cpd00175) in ModelSEED biochemistry

formula C17H25N3O17P2, charge -2, mass 605.0; SMILES CC(=O)N[C@H]1C(OP(=O)([O-])OP(=O)([O-])OC[C@H]2O[C@@H](n3ccc(=O)[nH]c3=O)[C@H](O)[C@@H]2O)O[C@H](CO)[C@H](O)[C@@H]1O; InChIKey LFTYTUAZOPRMMI-LDDHHVEYSA-L

Synonyms: UDP-N-acetylgalactosamine; UDP-N-acetyl-alpha-D-galactosamine; uridine diphosphate N-acetylgalactosamine

KEGG C00203, G10611; MetaCyc UDP-N-ACETYL-GALACTOSAMINE; BiGG udpacgal

Formed in:
- UDP-N-acetylglucosamine <=> UDP-N-acetyl-D-galactosamine (rxn00295, EC 5.1.3.2, 5.1.3.7)
- UDP-N-acetyl-D-galactosamine [inside] <=> UDP-N-acetyl-D-galactosamine [outside] (rxn09347)
- UTP + H+ + N-Acetyl-D-glucosamine1-phosphate <=> PPi + UDP-N-acetyl-D-galactosamine (rxn09486)
- UTP + H+ + N-Acetyl-D-galactosamine 1-phosphate <=> PPi + UDP-N-acetyl-D-galactosamine (rxn17713, EC 2.7.7.64, 2.7.7.83)
Consumed in:
- UDP-N-acetyl-D-galactosamine <=> Glycoprotein (rxn01120)
- UDP-N-acetyl-D-galactosamine + LacCer <=> UDP + H+ + GA2 (rxn02494, EC 2.4.1.92)
- UDP-N-acetyl-D-galactosamine + Globoside <=> UDP + H+ + Forssman hapten (rxn02920, EC 2.4.1.88)
- UDP-N-acetyl-D-galactosamine + alpha-L-Fucosyl-(1->2)-D-galactosyl-R <=> UDP + H+ + N-Acetyl-alpha-D-galactosaminyl-(1,3)-[alpha-L-fucosyl-(1,2)]-D- galactoside (rxn03059, EC 2.4.1.40)
- UDP-N-acetyl-D-galactosamine + GD3 <=> UDP + H+ + GD2 (rxn03459, EC 2.4.1.92)
- UDP-N-acetyl-D-galactosamine + Trihexosylceramide <=> UDP + H+ + Globoside (rxn03905, EC 2.4.1.79)
- H2O + 2 NAD + UDP-N-acetyl-D-galactosamine <=> 2 NADH + 3 H+ + UDP-N-acetyl-D-galactosaminuronic acid (rxn04703, EC 1.1.1.-)
- 30 H2O + 30 UDP-glucose + 30 UDP-N-acetyl-D-galactosamine <=> 30 UDP + 60 H+ + 30 UMP + tcam (rxn05263)
- UDP-N-acetyl-D-galactosamine <=> Glycolipid (rxn06016)
- UDP-N-acetyl-D-galactosamine + Polypeptide <=> UDP + N-Acetyl-D-galactosaminyl-polypeptide (rxn06116, EC 2.4.1.41)
- UDP-N-acetyl-D-galactosamine + GM3 <=> UDP + H+ + GM2 (rxn06736, EC 2.4.1.92)
- UDP-N-acetyl-D-galactosamine + D-Glucuronyl-N-acetyl-1,3-beta-D-galactosaminylproteoglycan <=> UDP + H+ + N-Acetyl-beta-D-galactosaminyl-1,4-beta-D-glucuronyl-N-acetyl-1,3- beta-D-galactosaminylproteoglycan (rxn06741, EC 2.4.1.175)
- UDP-N-acetyl-D-galactosamine + Lc4Cer <=> UDP + Ceramidepentasaccharide (rxn06755)
- UDP-N-acetyl-D-galactosamine + Fuc-alpha1->2Gal-beta1->3GlcNAc-beta1->3Gal-beta1->4Glc-beta1-1'Cer <=> UDP + H+ + Type A glycolipid (rxn06857)
- H2O + UDP-N-acetyl-D-galactosamine => 2 H+ + UMP + N-Acetyl-D-galactosamine 1-phosphate (rxn09340, EC 3.6.1.45)
- UDP-N-acetyl-D-galactosamine <=> UDP + Chitin (rxn09490)
- 45 UDPglucuronate + 45 UDP-N-acetyl-D-galactosamine <=> 45 UDP + 45 H+ + 45 UMP + teichuronic acid (GlcA+GalNac, 45 repeating unit) (rxn09996)
- H2O + 30 UDP-glucose + 30 UDP-N-acetyl-D-galactosamine <=> 30 UDP + 60 H+ + 30 UMP + tcam (rxn10197)
- UDP-N-acetyl-D-galactosamine + Chitin(n-1) <=> UDP + Chitin (rxn13242)
- ATP + 3 UDP-galactose + UDP-N-acetyl-D-galactosamine + ADP-D-glycero-D-manno-heptose + Kdo8N-lipid (A) <=> 2 ADP + 3 UDP + 6 H+ + UMP + lps (S. oneidensis MR-1) (rxn13721)
- NADPH + H+ + UDP-N-acetyl-D-galactosamine <=> H2O + NADP + UDP-N-acetyl fucosamine (rxn13910)
- UDP-N-acetyl-D-galactosamine + GM3 <=> UDP + H+ + N-Acetyl-D-galactosaminyl-1,4-beta-N-acetylneuraminyl-2,3-alpha-D-galactosyl-1,4-beta-D-glucosylceramide (rxn15481, EC 2.4.1.165)
- UDP-N-acetyl-D-galactosamine + GLUCURONYL-ETCETERA-GALACTOSYLPROTEOGLYC <=> UDP + H+ + ACETYL-ETCETERA-GALACTOSYLPROTEOGLYCAN (rxn17540, EC 2.4.1.174)
- UDP-N-acetyl-D-galactosamine + CPD-8592 <=> UDP + H+ + GalNAc-chondroitin-dermatan (rxn17542, EC 2.4.1.175)
- UDP-N-acetyl-D-galactosamine + CPD-8595 <=> UDP + H+ + CPD-8945 (rxn17589, EC 2.4.1.244)
- UDP-N-acetyl-D-galactosamine + GLYCOPROTEIN-ETCETERA-GALACTOSE <=> UDP + H+ + N-Acetyl-alpha-D-galactosaminyl-(1,3)-[alpha-L-fucosyl-(1,2)]-D- galactoside (rxn17595, EC 2.4.1.40)
- UDP-N-acetyl-D-galactosamine + POLYPEPTIDE <=> UDP + N-ACETYL-D-GALACTOSAMINYL-POLYPEPTIDE (rxn17596, EC 2.4.1.41)
- UDP-N-acetyl-D-galactosamine + GM3 <=> UDP + H+ + CPD-1100 (rxn17617, EC 2.4.1.92)
- UDP-N-acetyl-D-galactosamine + GlcA-Gal-Gal-Xyl-Proteins <=> UDP + H+ + GalNAc-GlcA-Gal-Gal-Xyl-Proteins (rxn21953, EC 2.4.1.174)
- UDP-N-acetyl-D-galactosamine + N,N'-diacetylbacillosaminyl-alpha1-diphospho-di-trans,octa-cis-undecaprenol <=> UDP + H+ + N-acetylgalactosaminyl-alpha1,3-N,N'-diacetylbacillosaminyl-alpha1-diphospho-di-trans,octa-cis-undecaprenol (rxn23524, EC 2.4.1.-, 2.4.1.290)
- UDP-N-acetyl-D-galactosamine + N-acetylgalactosaminyl-alpha1,3-N,N'-diacetylbacillosaminyl-alpha1-diphospho-di-trans,octa-cis-undecaprenol <=> UDP + H+ + (N-acetylgalactosaminyl)2-N,N'-diacetylbacillosaminyl-diphospho-di-trans,octa-cis-undecaprenol (rxn23525, EC 2.4.1.-)
- 3 UDP-N-acetyl-D-galactosamine + (N-acetylgalactosaminyl)2-N,N'-diacetylbacillosaminyl-diphospho-di-trans,octa-cis-undecaprenol <=> 3 UDP + 3 H+ + (N-acetylgalactosaminyl)5-N,N'-diacetylbacillosaminyl-diphospho-di-trans,octa-cis-undecaprenol (rxn23526, EC 2.4.1.-)
- UDP-N-acetyl-D-galactosamine + Protein serine <=> UDP + Tn antigen (rxn39520)
- UDP-N-acetyl-D-galactosamine + (Gal)2(GlcA)1(Xyl)1(Ser)1 <=> UDP + (Gal)2(GalNAc)1(GlcA)1(Xyl)1(Ser)1 (rxn39538)
- UDP-N-acetyl-D-galactosamine + (Gal)2(GalNAc)1(GlcA)2(Xyl)1(Ser)1 <=> UDP + (Gal)2(GalNAc)2(GlcA)2(Xyl)1(Ser)1 (rxn39541)
- UDP-N-acetyl-D-galactosamine + (Gal)2(GalNAc)2(GlcA)3(Xyl)1 <=> UDP + (Gal)2(GalNAc)3(GlcA)3(Xyl)1(Ser)1 (rxn39543)
- UDP-N-acetyl-D-galactosamine + GT3 <=> UDP + GT2 (rxn39551)
- UDP-N-acetyl-D-galactosamine + Globotriaosylceramide <=> UDP + Globoside (rxn39560)
- UDP-N-acetyl-D-galactosamine + Globoside <=> UDP + IV3GalNAca-Gb4Cer (rxn39562)
- UDP-N-acetyl-D-galactosamine + GM3 <=> UDP + (Gal)1(GalNAc)1(Glc)1(Neu5Ac)1(Cer)1 (rxn39585)
- UDP-N-acetyl-D-galactosamine + IV2Fuc-Lc4Cer <=> UDP + Type IA glycolipid (rxn39630)
- UDP-N-acetyl-D-galactosamine + IV2Fuc-nLc4Cer <=> UDP + Type II A antigen (rxn39640)
- UDP-N-acetyl-D-galactosamine + (Gal)4(GalNAc)1(Glc)1(GlcNAc)2(LFuc)2(Cer)1 <=> UDP + Type IIIAb (rxn39644)
- UDP-N-acetyl-D-galactosamine + VI2Fuc-nLc6 <=> UDP + (Gal)3(GalNAc)1(Glc)1(GlcNAc)2(LFuc)1(Cer)1 (rxn39646)
- UDP-N-acetyl-D-galactosamine + Type IIIH glycolipid <=> UDP + Type IIIA glycolipid (rxn39647)
- UDP-N-acetyl-D-galactosamine + Sda antigen - related compound <=> UDP + Sda antigen (rxn39830)
- UDP-N-acetyl-D-galactosamine + (GlcNAc)4(Man)3 <=> UDP + (GalNAc)1(GlcNAc)4(Man)3 (rxn39831)
- UDP-N-acetyl-D-galactosamine + (GalNAc)1(GlcNAc)4(Man)3 <=> UDP + (GalNAc)2(GlcNAc)4(Man)3 (rxn39832)
- UDP-N-acetyl-D-galactosamine + (Gal)1(GalNAc)1(GlcNAc)1(Ser/Thr)1 <=> UDP + (Gal)1(GalNAc)2(GlcNAc)1(Ser/Thr)1 (rxn39833)
- UDP-N-acetyl-D-galactosamine + (Gal)2(GlcNAc)2(S)2 <=> UDP + (Gal)2(GlcNAc)3(S)2 (rxn39834)
- UDP-N-acetyl-D-galactosamine + (Gal)2(GlcNAc)2(S)3 <=> UDP + (Gal)2(GlcNAc)3(S)3 (rxn39835)
- UDP-N-acetyl-D-galactosamine + N-Acetyl-alpha-D-galactosaminyl-diphospho-ditrans,octacis-undecaprenol <=> UDP + H+ + alpha-D-GalNAc-(1->3)-alpha-D-GalNAc-diphospho-ditrans,octacis-undecaprenol (rxn40233, EC 2.4.1.306)
- UDP-N-acetyl-D-galactosamine + di-trans,poly-cis-Undecaprenyl phosphate <=> UMP + N-Acetyl-alpha-D-galactosaminyl-diphospho-ditrans,octacis-undecaprenol (rxn40259, EC 2.7.8.40)
- UDP-N-acetyl-D-galactosamine + 3-O-[N-Acetyl-beta-D-glucosaminyl-(1->4)-alpha-D-mannosyl]-L-threonyl-[protein] <=> UDP + H+ + 3-O-[N-Acetyl-beta-D-galactosaminyl-(1->3)-N-acetyl-beta-D-glucosaminyl-(1->4)-alpha-D-mannosyl]-L-threonyl-[protein] (rxn40369, EC 2.4.1.313)